Organism: Homo sapiens
Source: DisGeNet, disease

Members (4):
ABCC8, GCK, INS, KCNJ11

Category: Developmental Delay, Epilepsy, and Neonatal Diabetes